Candidate Homo sapiens genes, from OCR of the figure and alias matching: TRA, C9, NODAL

Caption: Characterization of CP genes in relation to the canonical TGFβ signaling pathway. The cellular localization of CP genes which function in the canonical TGFβ pathway was illustrated using IPA Path Designer. CP gene datasets uploaded to IPA were analyzed using default settings for the core analysis. A total of 19 CP transcripts from these datasets were associated with the TGFβ canonical pathway: ACVR1, BMP2, BMP4, BMP7, CREBBP, GRB2, INHBA, INHBB, KRAS, MAP2K1, MAP2K2, NKX2-5, RUNX2, SMAD3, TGFβ2, TGFβ3, TGFβR1, and TGFβR2. These datasets (n = 7) were selected and overlaid with each other using the IPA Path Designer. Color codes reflect the genotype and expression pattern of CP genes as follows: Orange lines: both TGFβ3−/−p1 and TGFΒβ3+/−p1; green filled: WTp1; light blue filled: WTp2; orange filled: WTp4; and purple filled: WTp8. The types of molecules are annotated in the legend.
Paper: Systematic analysis of palatal transcriptome to identify cleft palate genes within TGFβ3-knockout mice alleles: RNA-Seq analysis of TGFβ3 Mice. Ferhat Ozturk, et al. BMC Genomics. 2013;14:113-113. PMC3618314, F7
Pathway figure: Characterization of CP genes in relation to the canonical TGFB signaling pathway
